diethoxyphosphoryloxymethyl butanoate
Homo sapiens, Comparative Toxicogenomics Database, MeSH C502471

Diethoxyphosphoryloxymethyl butanoate results in increased expression of protein:
- CDKN1A (PMID 16826403)

Diethoxyphosphoryloxymethyl butanoate results in increased acetylation of protein:
- TP53 (PMID 16826403)

Interactions in context:
- diethoxyphosphoryloxymethyl butanoate promotes the reaction [Doxorubicin results in increased acetylation of TP53 protein] (PMID 16826403)
- Doxorubicin promotes the reaction [diethoxyphosphoryloxymethyl butanoate results in increased acetylation of TP53 protein] (PMID 16826403)
